NAD(+) biosynthesis in Pseudoalteromonas atlantica (strain T6c / ATCC BAA-1087)

Class: Cofactor biosynthesis

Sub-pathway: deamido-NAD(+) from nicotinate D-ribonucleotide
Step 1 of 1: Probable nicotinate-nucleotide adenylyltransferase, gene nadD (Patl_1563), UniProt Q15VK3, EC 2.7.7.18
  nicotinate beta-D-ribonucleotide + ATP + H(+) = deamido-NAD(+) + diphosphate [RHEA:22860]
  Evidence for the pathway: by sequence model
